CDP-diacylglycerol biosynthesis (BRENDA pathway; reactions matched in BKMS-react)

- glycerol 2-dehydrogenase (NADP+) (EC 1.1.1.156) [Saccharomyces cerevisiae S288C GCY1]; indole-3-acetaldehyde reductase (NADPH) (EC 1.1.1.191); alcohol dehydrogenase (NADP+) (EC 1.1.1.2) [Homo sapiens AKR1A1, AKR7A3; Mus musculus Akr1a1; Saccharomyces cerevisiae S288C ADH6, ADH7, YPR1; Escherichia coli K-12 ahr, dkgA, dkgB, gpr, yahK, yeaE, yqhD]; aldose reductase (EC 1.1.1.21) [Homo sapiens AKR1B1; Mus musculus Akr1b7, Akr1b8, Akr1b1; Saccharomyces cerevisiae S288C GRE3]; sn-glycerol-1-phosphate dehydrogenase (EC 1.1.1.261) [Bacillus subtilis subsp. subtilis str. 168 egsA]; glucose-6-phosphate dehydrogenase (NADP+) (EC 1.1.1.49) [Homo sapiens G6PD; Mus musculus G6pdx, G6pd2; Saccharomyces cerevisiae S288C ZWF1; Escherichia coli K-12 zwf; Arabidopsis thaliana G6PD1, G6PD2, G6PD3, G6PD5, G6PD6; Bacillus subtilis subsp. subtilis str. 168 zwf]; glycerol-3-phosphate dehydrogenase (NAD+) (EC 1.1.1.8) [Homo sapiens GPD1L, GPD1; Mus musculus Gpd1l, Gpd1; Saccharomyces cerevisiae S288C GPD1, GPD2; Arabidopsis thaliana DHAPRD, GLY1, At3g07690, GPDHC1]; glycerol-3-phosphate dehydrogenase [NAD(P)+] (EC 1.1.1.94) [Escherichia coli K-12 gpsA; Bacillus subtilis subsp. subtilis str. 168 gpsA]; trans-1,2-dihydrobenzene-1,2-diol dehydrogenase (EC 1.3.1.20) [Homo sapiens AKR1C1, AKR1C2, DHDH; Mus musculus Dhdh]: sn-glycerol 1-phosphate + NADP+ = glycerone phosphate + NADPH + H+
   note: NAD+ (see R00842); see NADH (R05679); natural substrates
   ids: KEGG R00844,R05680; MetaCyc 1.1.1.261-RXN,GLYC3PDEHYDROGBIOSYN-RXN; SABIO-RK 1184,5276; BRENDA BR22612,BR29350
- glycerol-3-phosphate 1-O-acyltransferase (EC 2.3.1.15) [Homo sapiens GPAM, GPAT2, GPAT3, GPAT4; Mus musculus Gpam, Gpat2, Gpat3, Gpat4; Saccharomyces cerevisiae S288C SCT1, GPT2; Escherichia coli K-12 plsB, plsY; Arabidopsis thaliana GPAT1, GPAT2, GPAT3, GPAT5, GPAT7, GPAT8, GPAT9, ATS1]: an acyl-CoA + sn-glycerol 3-phosphate = CoA + a 1-acyl-sn-glycerol 3-phosphate
   note: natural substrates, generic
   ids: KEGG R00851; MetaCyc RXN-1381; BRENDA BR44007
- 1-acylglycerol-3-phosphate O-acyltransferase (EC 2.3.1.51) [Homo sapiens ABHD5, GPAT2, GPAT3, LCLAT1, MBOAT2, LPCAT1, LPCAT2, AGPAT1, AGPAT2, AGPAT3, AGPAT4, AGPAT5; Mus musculus Abhd5, Gpat2, Gpat3, Lclat1, Lpcat1, Lpcat2, Agpat1, Agpat2, Agpat3, Agpat4, Agpat5, Pnpla3; Saccharomyces cerevisiae S288C ALE1, ICT1, LOA1, SLC1; Escherichia coli K-12 plsC, yihG; Arabidopsis thaliana At4g24160, LPAT1, LPAT2, LPAT3, LPAT4, LPAT5, LPEAT1]: acyl-CoA + 1-acyl-sn-glycerol 3-phosphate = CoA + 1,2-diacyl-sn-glycerol 3-phosphate
   note: natural substrates, generic
   ids: KEGG R02241; MetaCyc RXN-1623; BRENDA BR44053
- phosphatidate cytidylyltransferase (EC 2.7.7.41) [Homo sapiens CDS1, CDS2, TAMM41; Mus musculus Cds1, Cds2, Tamm41; Saccharomyces cerevisiae S288C CDS1, TAM41; Escherichia coli K-12 cdsA, ynbB; Arabidopsis thaliana CDS1, CDS2, CDS3, CDS4, CDS5; Bacillus subtilis subsp. subtilis str. 168 cdsA]: CTP + phosphatidate = diphosphate + CDP-diacylglycerol
   note: natural substrates
   ids: KEGG R01799; MetaCyc CDPDIGLYSYN-RXN; SABIO-RK 336; BRENDA BR47885
Gene names in square brackets are Swiss-Prot proteins with that EC number.